MNXR104300: Succinyl-diaminopimelate desuccinylase

Reaction: succinate + (2S,6S)-2,6-diaminopimelate = N-succinyl-(2S,6S)-2,6-diaminopimelate + H2O
Mass and charge balanced.
Compounds:
- succinate (MNXM25; chebi:30031), C4H4O4, charge -2, SMILES O=C([O-])CCC(=O)[O-]
- (2S,6S)-2,6-diaminopimelate (MNXM644; chebi:57609), C7H14N2O4, charge 0, SMILES [NH3+][C@@H](CCC[C@H]([NH3+])C(=O)[O-])C(=O)[O-]
- N-succinyl-(2S,6S)-2,6-diaminopimelate (MNXM729177; chebi:58087), C11H16N2O7, charge -2, SMILES [NH3+][C@@H](CCC[C@H](NC(=O)CCC(=O)[O-])C(=O)[O-])C(=O)[O-]
- H2O (WATER; mnx:WATER), H2O, charge 0, SMILES [H]O[H]
EC numbers: 3.5.1.18 (succinyl-diaminopimelate desuccinylase)

The same reaction in each source database:
- BiGG SDPDS (Succinyl-diaminopimelate desuccinylase): LL-2,6-Diaminoheptanedioate + Succinate = H2O H2O + N-Succinyl-LL-2,6-diaminoheptanedioate
- KEGG R02734 (N-succinyl-LL-2,6-diaminoheptanedioate amidohydrolase): N-Succinyl-LL-2,6-diaminoheptanedioate + H2O <=> Succinate + LL-2,6-Diaminoheptanedioate
- MetaCyc SUCCDIAMINOPIMDESUCC-RXN: H2O + N-succinyl-L,L-2,6-diaminopimelate => L,L-diaminopimelate + succinate
- Rhea 22608: N-succinyl-(2S,6S)-2,6-diaminopimelate + H2O = (2S,6S)-2,6-diaminopimelate + succinate
- SABIO-RK 2621: H2O + N-Succinyl-LL-2,6-diaminoheptanedioate = Succinate + LL-2,6-Diaminoheptanedioate
- ModelSEED rxn01973 (N-Succinyl-LL-2,6-diaminoheptanedioate amidohydrolase; N-succinyl-L-alpha,epsilon-diaminopimelic acid deacylase; N-succinyl-LL-2,6-diaminoheptanedioate amidohydrolase; R02734; succinyl-diaminopimelate desuccinylase; succinyl-diaminopimelatedesuccinylase): H2O + N-Succinyl-L-2,6-diaminopimelate = Succinate + LL-2,6-Diaminopimelate
